MNXR108868: R04399

Reaction: 4-carboxy-2-hydroxy-cis,cis-muconate + H2O = (2S)-2-hydroxy-4-oxobutane-1,2,4-tricarboxylate
Mass and charge balanced.
EC numbers: 4.2.1.-; 4.2.1.83 (4-oxalmesaconate hydratase)

The same reaction in each source database:
- KEGG R04399: 4-Carboxy-4-hydroxy-2-oxoadipate <=> (1E,3E)-4-Hydroxybuta-1,3-diene-1,2,4-tricarboxylate + H2O
- MetaCyc RXN-2463: 2-hydroxy-4-oxobutane-1,2,4-tricarboxylate <=> (1E,3E)-4-hydroxybuta-1,3-diene-1,2,4-tricarboxylate + H2O
- Rhea 17401: 2-hydroxy-4-oxobutane-1,2,4-tricarboxylate = 4-carboxy-2-hydroxy-cis,cis-muconate + H2O
- ModelSEED rxn03050 (R04399; (1E,3E)-4-hydroxybuta-1,3-diene-1,2,4-tricarboxylate 1,2-hydro-lyase (2-hydroxy-4-oxobutane-1,2,4-tricarboxylate-forming); 2-hydroxy-4-oxobutane-1,2,4-tricarboxylate 2,3-hydro-lyase; 4-carboxy-2-oxobutane-1,2,4-tricarboxylate 2,3-hydro-lyase; 4-carboxy-2-oxohexenedioate hydratase; 4-oxalmesaconate hydratase; GalB; LigJ; gamma-oxalmesaconate hydratase; oxalmesaconate hydratase): 4-Carboxy-4-hydroxy-2-oxoadipate = H2O + 4-Carboxy-2-hydroxy-cis,cis-muconate
